Relations of Homo sapiens FAM169BP in Comparative Toxicogenomics Database, through Pathway Commons

FAM169BP is affected by Aflatoxin B2 alpha [PMID 30157460]; aflatoxin B1 [PMID 27153756, 30157460]; benzo[a]pyrene [PMID 27901495, 30157460]; benzo[e]pyrene [PMID 30157460]; methapyrilene [PMID 30157460].